Pathway figure: Roles of the Hippo pathway in effector T cell differentiation
Paper: Hippo Pathway in Mammalian Adaptive Immune System. Takayoshi Yamauchi, et al. Cells. 2019 May;8(5):398. PMC6563119, F4
Candidate Homo sapiens genes, from OCR of the figure and alias matching: IFNG, FOXP3, MST1, APC, CD4

Caption: Roles of the Hippo pathway in effector T cell differentiation. The primary event of naive T cell activation is the interaction between T cell receptor (TCR) on T cells and an antigen loaded on antigen-presenting cells (APC). APC present antigenic peptides with major histocompatibility complex (MHC) class I (for CD8+ T cells) or class II (for CD4+ T cells) molecules. Upon activation, naive CD8+ T cells differentiate into cytotoxic T lymphocytes (CTL) that mediate cellular immunity and secrete series of cytokines such as interferon gamma (IFNγ). Naive CD4+ T cells differentiate into T helper (Th) cells, including effector T cells (Th1, Th2, Th17) and regulatory T cells (Treg). Transforming growth factor beta (TGFβ) signaling is required for Treg lineage, while interleukin 6 (IL-6) together with TGFβ cytokines are essential for Th17 differentiation. Key transcription factors have also been identified for each T cell lineage [forkhead box P3 (FOXP3) for Treg, RAR related orphan receptor gamma t (RORγt, also known as RORC) for Th17]. Treg cells produce TGFβ and suppress effector T cell activities, maintaining immune system homeostasis and self-tolerance. Th17 cells produce IL-17 cytokine and are involved in chronic and autoimmune inflammation. MST1/2 and YAP are shown to mediate Treg differentiation by diverse mechanisms. TAZ acts as a critical co-activator of RORγt for Th17 differentiation.
